MNXR196430: thiamin phosphate synthase

Reaction: 4-amino-2-methyl-5-(diphosphooxymethyl)pyrimidine (MNXM1101289) + 2-[(2R,5Z)-2-carboxy-4-methylthiazol-5(2H)-ylidene]ethyl phosphate (MNXM1368923) + 2 H(+) (MNXM1) = diphosphate (MNXM11) + CO2 (MNXM13) + thiamine phosphate (MNXM662)
Mass and charge balanced.
Compounds:
- 4-amino-2-methyl-5-(diphosphooxymethyl)pyrimidine (MNXM1101289; chebi:57841), C6H8N3O7P2, charge -3, SMILES CC1=NC(N)=C(COP(=O)([O-])OP(=O)([O-])[O-])C=N1
- 2-[(2R,5Z)-2-carboxy-4-methylthiazol-5(2H)-ylidene]ethyl phosphate (MNXM1368923; chebi:62899), C7H7NO6PS, charge -3, SMILES CC1=N[C@@H](C(=O)[O-])S/C1=C\COP(=O)([O-])[O-]
- H(+) (MNXM1; mnx:PROTON), H, charge 1, SMILES [H+]
- diphosphate (MNXM11; chebi:33019), HO7P2, charge -3, SMILES [H]OP(=O)([O-])OP(=O)([O-])[O-]
- CO2 (MNXM13; chebi:16526), CO2, charge 0, SMILES O=C=O
- thiamine phosphate (MNXM662; chebi:37575), C12H16N4O4PS, charge -1, SMILES CC1=NC(N)=C(C[N+]2=CSC(CCOP(=O)([O-])[O-])=C2C)C=N1
EC numbers: 2.5.1.3 (thiamine phosphate synthase)

The same reaction in each source database:
- KEGG R11312: 4-Amino-5-hydroxymethyl-2-methylpyrimidine diphosphate + 2-[(2R,5Z)-2-Carboxy-4-methylthiazol-5(2H)-ylidene]ethyl phosphate <=> Diphosphate + Thiamin monophosphate + CO2
- Rhea 47844: 2-[(2R,5Z)-2-carboxy-4-methylthiazol-5(2H)-ylidene]ethyl phosphate + 4-amino-2-methyl-5-(diphosphooxymethyl)pyrimidine + 2 H(+) = thiamine phosphate + CO2 + diphosphate
- ModelSEED rxn23043 (thiamin phosphate synthase; RXN-12611.c): 2 H+ + 4-Amino-2-methyl-5-diphosphomethylpyrimidine + 2-[(2R,5Z)-2-Carboxy-4-methylthiazol-5(2H)-ylidene]ethyl phosphate = CO2 + PPi + Thiamine phosphate
- ModelSEED rxn37719 (thiamin phosphate synthase; RXN-12611.d): 2 H+ + 4-Amino-2-methyl-5-diphosphomethylpyrimidine + 2-[(2R,5Z)-2-Carboxy-4-methylthiazol-5(2H)-ylidene]ethyl phosphate = CO2 + PPi + Thiamine phosphate
